Organism: Homo sapiens
Source: CellPhoneDB v5

Ligand -> receptor pairs (+ joins subunits):
- FGA+FGG+FGB -> ITGA2B+ITGB3 (ligand-receptor)
- FGA+FGG+FGB -> ITGB2+ITGAM (ligand-receptor)
- FGA+FGG+FGB -> ITGAX+ITGB2 (ligand-receptor)

Ligand-side genes: FGA (Fibrinogen alpha chain); FGB (Fibrinogen beta chain); FGG (Fibrinogen gamma chain)
Receptor genes: ITGA2B (Integrin alpha-IIb); ITGAM (Integrin alpha-M); ITGAX (Integrin alpha-X); ITGB2 (Integrin beta-2); ITGB3 (Integrin beta-3)

Signalling family: Adhesion by Fibribogen